Organism: Homo sapiens
Assembly: Heterodimer

Components:
1. PER2 (Period circadian protein homolog 2, UniProt O15055), 1 copy
2. CRY2 (Cryptochrome-2, UniProt Q49AN0), 1 copy

ChEMBL targets: CHEMBL4296116
Evidence: biological system reconstruction evidence based on orthology evidence used in manual assertion (ECO:0005544)
References: PMID 23887727

Complex: CRY2-PER2 complex
Complex Portal accession: CPX-3220

Gradually accumulates in the nucleus to negatively regulate CLOCK-BMAL (CPX-3229, CPX-3230) -dependent transactivation of genes in a delayed negative feedback mechanism which generates circadian rhythms. Phosphorylation of PER2 by CSNK1D/CSNK1E (P48730/P49674) effects stability and nuclear localisation of the complex. Phosphorylation of CRY2 Ser-71 stimulates the direct binding of FBXL3 (Q9UKT7), targeting it for ubiquitin-mediated degradation.

Properties: May bind FAD and zinc (see murine CRY1-PER2 complex, CPX-3209).

Gene Ontology: Cry-Per complex (GO:1990512); circadian regulation of gene expression (GO:0032922); negative regulation of transcription, DNA-templated (GO:0045892); negative regulation of circadian rhythm (GO:0042754)